A KEGG ortholog group

## Functional classification
KEGG Orthology (KO) > Brite Hierarchies > Protein families: genetic information processing > Ubiquitin system
Ubiquitin system > Ubiquitin ligases (E3) > Multi subunit Ring-finger type E3 > Cul3 complex > Adoptor and target recognizing subunit (BTB)

Name of this ortholog: BTB/POZ domain-containing protein 8
KEGG ortholog K10480
Symbol: BTBD8

## Genes in model organisms
Homo sapiens (human): BTBD8
Mus musculus (house mouse): Btbd8
Rattus norvegicus (rat): Btbd8
Danio rerio (zebrafish): btbd8

## References
Xu J et al. Molecular cloning and characterization of a novel human BTBD8 gene containing double BTB/POZ domains. Int J Mol Med 13:193-7 (2004) doi:10.3892/ijmm.13.1.193
Piccini A et al. APache Is an AP2-Interacting Protein Involved in Synaptic Vesicle Trafficking and Neuronal Development. Cell Rep 21:3596-3611 (2017) doi:10.1016/j.celrep.2017.11.073
